9'-cis-Neoxanthin (cpd09433) in ModelSEED biochemistry

formula C40H56O4, charge 0, mass 600.0; SMILES CC(=C/C=C/C(C)=C/C=C/C=C(C)/C=C/C=C(\C)C=C=C1C(C)(C)C[C@H](O)C[C@@]1(C)O)/C=C/[C@@]12O[C@]1(C)C[C@@H](O)CC2(C)C; InChIKey PGYAYSRVSAJXTE-FTLOKQSXSA-N

Synonyms: (3S,3'S,5R,5'R,6R,6'S,8R,9'cis)-6,7-didehydro-5,5',6,6'-tetrahydro-5',6'-epoxy-beta,beta-carotene-3,3',5-triol; (3S,5R,6R,3'S,5'R,6'S)-9'-cis-6,7-didehydro-5,6,5',6'-tetrahydro-5',6'-epoxy-beta,beta-carotene-3,5,3'-triol; 9c-neoxanthin; 9cNeox

KEGG C13431; MetaCyc CPD-7424; ChEBI 35306

Formed in:
- Neoxanthin <=> 9'-cis-Neoxanthin (rxn04758)
- trans-neoxanthin <=> 9'-cis-Neoxanthin (rxn24593, EC 5.2.1.-)
Consumed in:
- 9'-cis-Neoxanthin <=> 9-cis-Violaxanthin (rxn04760, EC 5.3.99.9)
- O2 + 9'-cis-Neoxanthin => Xanthoxin + C25-Allenic-apo-aldehyde (rxn04761, EC 1.13.11.51)
- O2 + 9'-cis-Neoxanthin => 5,6-epoxy-3-hydroxy-12'-apo-beta-caroten-12'-al + (3S,5R,6R)-3,5-dihydroxy-6,7-didehydro-5,6-dihydro-9-apo-beta-caroten-9-one (rxn24502, EC 1.14.99.-)
- O2 + 9'-cis-Neoxanthin => 3,5-dihydroxy-6,7-didehydro-12'-apo-beta-caroten-12'-al + 5,6-epoxy-3-hydroxy-9-apo-beta-caroten-9-one (rxn24503, EC 1.14.99.-)
- O2 + 9'-cis-Neoxanthin <=> Xanthoxin + (3S,5R,6R)-5,6-dihydroxy-6,7-didehydro-5,6-dihydro-12'-apo-beta-caroten-12'-al (rxn28378, EC 1.13.11.51)
- O2 + 9'-cis-Neoxanthin <=> C25-Allenic-apo-aldehyde + CPD1F-92 (rxn39102)